n-butylbenzene
Homo sapiens, Comparative Toxicogenomics Database, MeSH C053761

N-butylbenzene binds to protein:
- ESR2 (PMID 12224631)
